50S ribosomal protein L16 arginine hydroxylase (roxA, b1128, UniProt P27431)

Organism: Escherichia coli K-12 MG1655
EC: 1.14.11.47
General function: post-translational protein modification
Specific function: Growth-regulating oxygenase that catalyzes the hydroxylation of 50S ribosomal protein L16 on 'Arg-81'.

Gene Ontology:
Function: ferrous iron binding; oxidoreductase activity, acting on paired donors, with incorporation or reduction of molecular oxygen, 2-oxoglutarate as one donor, and incorporation of one atom each of oxygen into both donors; peptidyl-arginine hydroxylation; post-translational protein modification